One lipid class (a kind of N-acetyl-beta-D-galactosaminyl-(1->4)-[N-acetyl-alpha-neuraminosyl-(2->3)]-beta-D-galactosyl-(1->3)-N-acetyl-beta-D-galactosaminyl-(1->4)-[alpha-N-glycoloylneuraminosyl-(2->3)]-beta-D-galactosyl-(1->4)-beta-D-glucosyl-(11')-ceramide(2-)), from SwissLipids.
SMILES: [C@@]1(O[C@H]2[C@H]([C@H](O[C@H]([C@@H]2O)O[C@@H]3[C@H](O[C@@H](OC[C@@H]([C@@H](/C=C/CCCCCCCCCCCCC)O)NC(=O)*)[C@@H]([C@H]3O)O)CO)CO)O[C@H]4[C@@H]([C@H]([C@@H](O)[C@H](O4)CO)O[C@@H]5O[C@@H]([C@@H]([C@@H]([C@H]5O)O[C@]6(O[C@]([C@@H]([C@H](C6)O)NC(C)=O)([C@@H]([C@@H](CO)O)O)[H])C([O-])=O)O[C@H]7[C@@H]([C@H]([C@@H](O)[C@H](O7)CO)O)NC(C)=O)CO)NC(C)=O)(O[C@]([C@H](NC(=O)CO)[C@H](C1)O)([C@@H]([C@H](O)CO)O)[H])C([O-])=O

Together, these records describe Ganglioside GalNAc-GD1a(NeuAc/NeuGc)(d18:1(4E)).